4-(1-adamantyl)phenol
Oryzias latipes, Comparative Toxicogenomics Database, MeSH C432591

4-(1-adamantyl)phenol results in increased expression of mRNA:
- ESR1, VTG1, VTG2 (PMID 15820104)
